microRNA: ath-miR160a-5p
Species: Arabidopsis thaliana
Database: miRTarBase

Repressed targets (2):
- ARF17, auxin response factor 17: 5'RACE (Functional MTI (Weak)), PMID 12586064
- ARF10, auxin response factor 10: 5'RACE (Functional MTI (Weak)), PMID 12586064
